Text mining of the figure suggests these Homo sapiens genes: MYD88, BAX, TNF

Caption: A schematic illustration shows the protective effect of extract of Lonicera japonica in particulate-matter (PM)2.5-induced pulmonary dysfunction in BALB/c mice via regulation of the TGF-β/Smad/MMP signaling pathway.
Paper: Protective Effect of Lonicera japonica on PM2.5-Induced Pulmonary Damage in BALB/c Mice via the TGF-β and NF-κB Pathway. Hyo Lim Lee, et al. Antioxidants (Basel). 2023 Apr;12(4). PMC10135714, F10
Pathway figure: Schematic illustration shows the protective effect of extract of Lonicera japonica in particulate-matter (PM)2
